Prilocaine Action Pathway
Source: PathBank, through Pathway Commons. Organism: Homo sapiens.
Genes (36): ABCC8, ALG10B, ATP1A1, ATP1A2, ATP1A3, ATP1A4, ATP1B1, ATP1B2, ATP1B3, CACNA1A, CACNA1C, CACNA1G, CACNA1H, CACNA2D2, CACNB1, CHRNA4, CHRNB2, FXYD2, GRIN1, GRIN2A, GRIN3A, KCND2, KCNE2, KCNH2, KCNIP2, KCNQ2, KCNQ3, KCNQ4, KCNQ5, ORAI1, SCN10A, SCN1B, SCN5A, SNTA1, SNTB1, SNTB2
Small molecules (3): calcium(2+); potassium(1+); sodium(1+)
Pathway Commons derived these pairs by rule from the database's reactions. Any PMIDs belong to those reactions, and may not test the pair.

Relations between its molecules:
- Each of ABCC8, KCND2, KCNE2, KCNH2, KCNIP2 catalyses a step that precedes the step catalysed by ATP1A1, ATP1A2, ATP1A3, ATP1A4, ATP1B1, ATP1B2, ATP1B3, FXYD2 [PMID 2430951, 2477373, 2559024, 2838329, 8798450, 8918259 and 64 more].
- ALG10B catalyses a step that precedes the step catalysed by ATP1A1, ATP1A2, ATP1A3, ATP1A4, ATP1B1, ATP1B2, ATP1B3, FXYD2.
- Each of ATP1A1, ATP1A2, ATP1A3, ATP1A4, ATP1B1, ATP1B2, ATP1B3, FXYD2 catalyses a step that precedes the step catalysed by CHRNA4, CHRNB2, SCN10A, SCN1B, SCN5A [PMID 1309946, 1325650, 2430951, 2477373, 2559024, 2838329 and 51 more]; SNTA1, SNTB1, SNTB2.
- Each of CHRNA4, CHRNB2 catalyses a step that precedes the step catalysed by ATP1A1, ATP1A2, ATP1A3, ATP1A4, ATP1B1, ATP1B2, ATP1B3, FXYD2 [PMID 1309946, 1325650, 2430951, 2477373, 2559024, 2838329 and 51 more].
- Each of ABCC8, KCND2, KCNE2, KCNH2, KCNIP2 controls transport of the chemical potassium(1+) [PMID 9023774, 9230439, 9452476, 9831708, 10025409, 10219239 and 51 more].
- ALG10B controls transport of the chemical potassium(1+).
- Each of CACNA1A, CACNB1, GRIN1, GRIN2A, ORAI1 controls transport of the chemical calcium(2+) [PMID 1309948, 2457808, 2844759, 5961668, 6218823, 8107964 and 49 more].
- Each of CACNA1C, CACNA2D2 controls transport of the chemical calcium(2+) [PMID 1309948, 2457808, 2844759, 5961668, 6218823, 7641683 and 63 more].
- Each of CACNA1G, CACNA1H, GRIN3A, KCNQ2, KCNQ3, KCNQ4, KCNQ5 controls transport of the chemical calcium(2+).
- Each of CHRNA4, CHRNB2 controls transport of the chemical sodium(1+) [PMID 1309946, 1325650, 7720699, 8626462, 8987816, 9037075 and 38 more]; potassium(1+); calcium(2+) [PMID 1309948, 2457808, 2844759, 5961668, 6218823, 8107964 and 49 more].
- Each of SCN10A, SCN1B, SCN5A controls transport of the chemical sodium(1+) [PMID 1309946, 1325650, 7720699, 8626462, 8987816, 9037075 and 38 more].
- Each of SNTA1, SNTB1, SNTB2 controls transport of the chemical sodium(1+).
- Found in complexes with one another: ATP1A1, ATP1A2, ATP1A3, ATP1A4, ATP1B1, ATP1B2, ATP1B3, FXYD2 [PMID 14681455, 18075585, 19542013, 21228272, 25772291, 35803952 and 1 more].
- Found in complexes with one another: CACNA1A, CACNA2D2, CACNB1.
- Found in complexes with one another: GRIN1, GRIN2A, GRIN3A [PMID 14681455, 18184566, 19793963, 22246434, 24386575, 25556790 and 1 more].
- Found in complexes with one another: CHRNA4, CHRNB2 [PMID 12202488].
- Found in complexes with one another: KCND2, KCNIP2 [PMID 11747815, 14681455].
- Found in complexes with one another: SCN10A, SCN1B.